stearic acid
Rattus norvegicus, Comparative Toxicogenomics Database, MeSH C031183

Stearic acid results in increased activity of protein:
- Cat, Sod1 (PMID 17302992)
- Casp7 (PMID 22413010)

Stearic acid results in increased expression of mRNA:
- Scd (PMID 22413010)

Interactions in context:
- SCD1 protein inhibits the reaction [stearic acid results in increased activity of CASP3 protein] (PMID 22413010)
- stearic acid results in increased cleavage of and results in increased activity of CASP3 protein (PMID 22413010)
- stearic acid inhibits the reaction [Hydrogen Peroxide results in decreased expression of PPARG protein] (PMID 17302992)
- SCD1 protein inhibits the reaction [stearic acid results in increased abundance of Ceramides] (PMID 22413010)
- SCD1 protein inhibits the reaction [stearic acid results in increased abundance of Reactive Oxygen Species] (PMID 22413010)
- SCD1 protein results in decreased susceptibility to stearic acid (PMID 22413010)

Effects on cell and tissue processes:
- [Methomyl affects fatty acid biosynthetic process] which results in increased abundance of stearic acid, in Urine (PMID 28425351)
- [Streptozocin affects fatty acid biosynthetic process] which results in increased abundance of stearic acid, in Intestines (PMID 31009641)
- [[Vitamin E co-treated with Methomyl] affects fatty acid biosynthetic process] which results in increased abundance of stearic acid, in Urine (PMID 28425351)
- Zinc inhibits the reaction [[Streptozocin affects fatty acid biosynthetic process] which results in increased abundance of stearic acid], in Intestines (PMID 31009641)
- [Benzo(a)pyrene affects fatty acid metabolic process] which results in decreased abundance of stearic acid, in Lung (PMID 36736873)
- [bisphenol A affects fatty acid metabolic process] which results in decreased abundance of stearic acid, in Testis (PMID 36835180)
- [Genistein affects fatty acid metabolic process] which results in decreased abundance of stearic acid, in Plasma (PMID 39954026)
- [Isoproterenol affects fatty acid metabolic process] which results in increased abundance of stearic acid, in Heart (PMID 32924446)
- [Vorinostat affects fatty acid metabolic process] which results in decreased abundance of stearic acid, in Serum (PMID 28084089)
- [daidzein affects lipid metabolic process] which results in decreased abundance of stearic acid, in Plasma (PMID 39954026)
- [lard affects regulation of fatty acid metabolic process] which results in increased abundance of stearic acid, in Mammary Glands, Animal (PMID 26115784)
